Caption: Interaction networks of top score canonical pathways and transcripts affected in FFPE tissue samples from meningococcal septic shock patients. The interaction networks in lungs (A), heart (B), kidneys (C), liver (D), and spleen (E) are generated through the use of IPA ≪core analysis≫. In addition, ≪Canonical Pathways Analysis≫ was performed to determine genes that were involved in well-documented canonical signal transduction or metabolic pathways, from the library of canonical pathways in IPA. Benjamini–Hochberg procedure for multiple testing corrections was performed. Significantly enriched genes in the dataset were overlayed into the specific canonical pathway. The analysis was performed in silico using Molecular Activity Predictor analysis of IPA. The shapes represent the molecular classes of the ≪gene≫. In the figures, red represents upregulation and green down-regulation, and color intensity represents the relative magnitude of change in gene expression. Gray color indicates no activity pattern available. Direct and indirect interactions are indicated by solid and dashed lines, respectively. The network diagram shows the biological relationship between the indicated genes lines: — represents direct physical interactions; —– represents indirect functional interactions; → represents activation; ⊣ represents inhibition. The blue lines indicate that the direction of regulation is consistent with IPA prediction. In contrast, yellow lines indicate that the regulation observed is inconsistent with expectations, while gray lines indicate lack of pre-existing data to formulate expectations. Nodes are displayed using various shapes that represent the functional class of the genes.
Paper: Extensive Changes in Transcriptomic “Fingerprints” and Immunological Cells in the Large Organs of Patients Dying of Acute Septic Shock and Multiple Organ Failure Caused by Neisseria meningitidis. Berit Sletbakk Brusletto, et al. Front Cell Infect Microbiol. 2020;10:42. PMC7045056, F7
Pathway figure: Interaction networks of top score canonical pathways and transcripts affected in FFPE tissue samples from meningococcal septic shock patients
